pralidoxime
Gallus gallus, Comparative Toxicogenomics Database, MeSH C028797

Interactions in context:
- pralidoxime inhibits the reaction [acephate results in decreased activity of ACHE protein] (PMID 10681099)
- pralidoxime inhibits the reaction [Trichlorfon results in decreased activity of ACHE protein] (PMID 10681099)
